CYB5R3 (Homo sapiens): relations recorded in Comparative Toxicogenomics Database
Gene-to-gene relations here were derived automatically, often by joining two papers through a shared chemical. They need not mean that one gene acts on the other.

CYB5R3 controls consumption of N(4)-hydroxycytidine [PMID 22924387]; benzamidoxime [PMID 22924387]; hydroxylamine [PMID 21447608]; sulfamethoxazole hydroxylamine [PMID 25170804].
CYB5R3 has its expression controlled by FGF2 [PMID 37664457]; INS [PMID 28628672]; PPARG [PMID 16197558].
CYB5R3 has its state changed by ATOX1 [PMID 15359738, 32278528]; ATP7A [PMID 11350187, 14985339, 15359738, 15467011, 15923132, 21336677 and 5 more]; ATP7B [PMID 15359738, 16549536, 24368744, 24522273, 32278528]; CLDN3 [PMID 15359738, 23053666]; CLDN4 [PMID 15359738, 23053666]; MTHFR [PMID 15359738, 24583748]; SCO1 [PMID 15359738, 21563821]; SCO2 [PMID 15359738, 21563821, 23345593]; SELENBP1 [PMID 15359738, 23720494]; SLC31A1 [PMID 15359738, 25594011, 32278528]; SLC31A2 [PMID 15359738, 24522273]; SMIM1 [PMID 15359738, 23720494].
CYB5R3 is affected by 2,2',4,4'-Tetrabromodiphenyl ether [PMID 31675489]; 2,3,7,8-tetrachlorodibenzodioxine [PMID 20106945, 21632981, 33387578]; 2,4,6-tribromophenol [PMID 31675489]; 2,4-dibromophenyl 2,4,6-tribromophenyl ether [PMID 31675489]; 3-isobutyl-1-methyl-7H-xanthine [PMID 28628672]; Arsenic Trioxide [PMID 15725085]; Bisphenol B [PMID 34186270]; CGP 52608 [PMID 28238834]; Copper; Delta(9)-tetrahydrocannabinol [PMID 29691375]; N(alpha)-methyl-L-tryptophan [PMID 31054353]; Zinc deficiency [PMID 16979875]; acrylamide [PMID 32763439]; aristolochic acid A [PMID 33212167]; benzo[a]pyrene [PMID 27901495, 30157460]; benzo[a]pyrene diol epoxide I [PMID 20018196]; bisphenol A [PMID 21786754, 25047013, 25181051, 30903817, 37567409]; bisphenol F [PMID 28628672]; butan-1-ol [PMID 29432896]; cannabidiol [PMID 34122009]; ciglitazone [PMID 16197558]; cisplatin [PMID 18172885, 27594783]; copper(II) sulfate [PMID 19549813]; crocidolite asbestos [PMID 29523930]; cyclosporin A [PMID 20106945].
CYB5R3 is affected by decabromodiphenyl ether [PMID 31675489]; dexamethasone [PMID 28628672]; hydralazine [PMID 17183730]; indometacin [PMID 28628672]; ivermectin [PMID 32959892]; ochratoxin A [PMID 19287073]; ribonucleotide; sodium arsenite [PMID 20308225, 29319823, 34032870]; sunitinib [PMID 31533062]; temozolomide [PMID 31758290]; thimerosal [PMID 27188386]; tunicamycin [PMID 22378314]; valproic acid [PMID 17183730, 25979313, 29154799]; zoledronic acid [PMID 20977926].
CYB5R3 is in a complex with RORA.